Kif24 (MGI:MGI:1918345)
Organism: Mus musculus
Type: Gene Ontology causal activity model

Other statements:
- Kif24 (part of protein-containing complex) [sequence orthology: PMID 24421332]